4-hydroxybenzaldehyde dehydrogenase (NAD(+))
Rhea reaction RHEA:20305

Enzyme classification: EC 1.2.1.64, 4-hydroxybenzaldehyde dehydrogenase (NAD(+))
Equation: 4-hydroxybenzaldehyde + NAD(+) + H2O = 4-hydroxybenzoate + NADH + 2 H(+)
Left side:
- 4-hydroxybenzaldehyde: CHEBI:17597; formula C7H6O2, charge 0; SMILES O=Cc1ccc(O)cc1
- NAD(+) [NAD(1−)]: CHEBI:57540; formula C21H26N7O14P2, charge -1; SMILES NC(=O)c1ccc[n+]([C@@H]2O[C@H](COP(=O)([O-])OP(=O)([O-])OC[C@H]3O[C@@H](n4cnc5c(N)ncnc54)[C@H](O)[C@@H]3O)[C@@H](O)[C@H]2O)c1
- H2O [water]: CHEBI:15377; formula H2O, charge 0; SMILES O
Right side:
- 4-hydroxybenzoate: CHEBI:17879; formula C7H5O3, charge -1; SMILES O=C([O-])c1ccc(O)cc1
- NADH [NADH(2−)]: CHEBI:57945; formula C21H27N7O14P2, charge -2; SMILES NC(=O)C1=CN([C@@H]2O[C@H](COP(=O)([O-])OP(=O)([O-])OC[C@H]3O[C@@H](n4cnc5c(N)ncnc54)[C@H](O)[C@@H]3O)[C@@H](O)[C@H]2O)C=CC1
- 2 x H(+) [hydron]: CHEBI:15378; formula H, charge 1; SMILES [H+]
Reaction SMILES (left to right): [H]C(=O)C1=CC=C(O)C=C1.NC(=O)C1=CC=C[N+]([C@@H]2O[C@H](COP(=O)([O-])OP(=O)([O-])OC[C@H]3O[C@@H](N4C=NC5=C4N=CN=C5N)[C@H](O)[C@@H]3O)[C@@H](O)[C@H]2O)=C1.[H]O[H]>>O=C([O-])C1=CC=C(O)C=C1.NC(=O)C1=CN([C@@H]2O[C@H](COP(=O)([O-])OP(=O)([O-])OC[C@H]3O[C@@H](N4C=NC5=C4N=CN=C5N)[C@H](O)[C@@H]3O)[C@@H](O)[C@H]2O)C=CC1.[H+].[H+]
Status: approved, chemically balanced.
Gene Ontology function: GO:0018484 4-hydroxybenzaldehyde dehydrogenase (NAD+) activity
Cross-references: MetaCyc HYDROXYBENZALDEHYDE-OXIDATION-NAD-RXN; Reactome R-HSA-9856794.2; KEGG R01293
Specific form of: an aromatic aldehyde + NAD(+) + H2O = an aromatic carboxylate + NADH + 2 H(+) (RHEA:11804)

Enzymes curated in Swiss-Prot (2 proteins, 2 organisms):
- Corynebacterium glutamicum (strain ATCC 13032 / DSM 20300 / JCM 1318 / BCRC 11384 / CCUG 27702 / LMG 3730 / NBRC 12168 / NCIMB 10025 / NRRL B-2784 / 534): vdh, Vanillin dehydrogenase (Q8NMB0; physiological direction left-to-right; experimental; PMID:25622822)
- Saccharomyces cerevisiae (strain ATCC 204508 / S288c) (Baker's yeast): HFD1, Fatty aldehyde dehydrogenase HFD1 (Q04458; physiological direction left-to-right; experimental; PMID:27669165, PMID:27693056)

Literature: PMID:2722739, PMID:25622822, PMID:17658659
